Pro-apoptotic JNK pathway is strictly restricted in neurons
Apoptotic Cell Death Regulation in Neurons. Emilie Hollville, et al. FEBS J. ;286(17):3276-3298. PMC6718311, Figure 1

(A) MAPKs are activated by an evolutionary conserved signaling pathway that is initiated by a MAPK kinase kinase (MKKK), which phosphorylates and activates a MAPK kinase (MKK), which then phosphorylates and activates the MAPK (e.g. JNKs). Two MKKs are involved in JNKs activation: MKK4/MEK4/SEK1 and MKK7/MEK7. Among the 14 MKKKs known to activate MKK4/MKK7, members of the mixed-lineage kinase proteins (e.g. DLK, MLK2, MLK3) play a crucial role in neuronal cell death. Components of this pathway are integrated within scaffold proteins which coordinate their activation and subcellular distribution. Particularly, JNKs are activated within scaffold proteins of the JNK-interacting protein (JIP) family which include JIP1, JIP2, and JIP3 (JSAP1/Syd). Both JIP1 and JIP3 have been associated with JNKs activation in the context of neuronal death. JNKs, particularly JNK3 isoforms, activate the intrinsic pathway through direct phosphorylation of pro-and anti-apoptotic Bcl2 family members or through phosphorylation and activation of c-Jun which induces BH3-only proteins transcription.(B) neuronal JNK signaling pathway is restricted by (1) antagonism of JIP by Akt/PKB, (2) Phr1/ Mycbp2-mediated proteasomal degradation of DLK and (3) dephosphorylation of JNKs by the DUSP (dual specificity phosphatases) / MKP (MAPK phosphatases) DUSP1 and DUSP16.

Text mining of the figure suggests these Homo sapiens genes: DUSP1, DUSP16, HRK, BMF, BAD
